NFXL1: pathway-derived functional interactions
Reactome functional interaction network. Organism: Homo sapiens.

NFXL1 is acted on by [expression control] SIX5.